Equation: 4-phospho-D-erythronate + NAD(+) = (R)-3-hydroxy-2-oxo-4-phosphooxybutanoate + NADH + H(+)
Participants:
- 4-phospho-D-erythronate [4-O-phosphonato-D-erythronate(3−)]: CHEBI:58766; formula C4H6O8P, charge -3; SMILES O=C([O-])[C@H](O)[C@H](O)COP(=O)([O-])[O-]
- NAD(+) [NAD(1−)]: CHEBI:57540; formula C21H26N7O14P2, charge -1; SMILES NC(=O)c1ccc[n+]([C@@H]2O[C@H](COP(=O)([O-])OP(=O)([O-])OC[C@H]3O[C@@H](n4cnc5c(N)ncnc54)[C@H](O)[C@@H]3O)[C@@H](O)[C@H]2O)c1
- (R)-3-hydroxy-2-oxo-4-phosphooxybutanoate [(R)-3-hydroxy-2-oxo-4-(phosphonatoooxy)butanoate]: CHEBI:58538; formula C4H4O8P, charge -3; SMILES O=C([O-])C(=O)[C@H](O)COP(=O)([O-])[O-]
- NADH [NADH(2−)]: CHEBI:57945; formula C21H27N7O14P2, charge -2; SMILES NC(=O)C1=CN([C@@H]2O[C@H](COP(=O)([O-])OP(=O)([O-])OC[C@H]3O[C@@H](n4cnc5c(N)ncnc54)[C@H](O)[C@@H]3O)[C@@H](O)[C@H]2O)C=CC1
- H(+) [hydron]: CHEBI:15378; formula H, charge 1; SMILES [H+]
Reaction SMILES (left to right): O=C([O-])[C@H](O)[C@H](O)COP(=O)([O-])[O-].NC(=O)C1=CC=C[N+]([C@@H]2O[C@H](COP(=O)([O-])OP(=O)([O-])OC[C@H]3O[C@@H](N4C=NC5=C4N=CN=C5N)[C@H](O)[C@@H]3O)[C@@H](O)[C@H]2O)=C1>>O=C([O-])C(=O)[C@H](O)COP(=O)([O-])[O-].NC(=O)C1=CN([C@@H]2O[C@H](COP(=O)([O-])OP(=O)([O-])OC[C@H]3O[C@@H](N4C=NC5=C4N=CN=C5N)[C@H](O)[C@@H]3O)[C@@H](O)[C@H]2O)C=CC1.[H+]
Status: approved, chemically balanced.

Enzymes curated in Swiss-Prot (154 proteins, 154 organisms):
- Acinetobacter baumannii (strain AB0057): pdxB (B7I5Z2; by sequence model)
- Acinetobacter baumannii (strain AB307-0294): pdxB (B7GY62; by sequence model)
- Acinetobacter baumannii (strain ACICU): pdxB (B2HX89; by sequence model)
- Acinetobacter baumannii (strain ATCC 17978 / DSM 105126 / CIP 53.77 / LMG 1025 / NCDC KC755 / 5377): pdxB (A3M810; by sequence model)
- Acinetobacter baumannii (strain AYE): pdxB (B0VDM7; by sequence model)
- Acinetobacter baumannii (strain SDF): pdxB (B0VT23; by sequence model)
- Acinetobacter baylyi (strain ATCC 33305 / BD413 / ADP1): pdxB (Q6F943; by sequence model)
- Aeromonas hydrophila subsp. hydrophila (strain ATCC 7966 / DSM 30187 / BCRC 13018 / CCUG 14551 / JCM 1027 / KCTC 2358 / NCIMB 9240 / NCTC 8049): pdxB (A0KLP0; by sequence model)
- Aeromonas salmonicida (strain A449): pdxB (A4SNU1; by sequence model)
- Alcanivorax borkumensis (strain ATCC 700651 / DSM 11573 / NCIMB 13689 / SK2): pdxB (Q0VQC3; by sequence model)
- Aliivibrio fischeri (strain ATCC 700601 / ES114) (Vibrio fischeri): pdxB (Q5E452; by sequence model)
- Aliivibrio fischeri (strain MJ11) (Vibrio fischeri): pdxB (B5FFP0; by sequence model)
- Aliivibrio salmonicida (strain LFI1238) (Vibrio salmonicida (strain LFI1238)): pdxB (B6EIW3; by sequence model)
- Azotobacter vinelandii (strain DJ / ATCC BAA-1303): pdxB (C1DM66; by sequence model)
- Bacteroides fragilis (strain ATCC 25285 / DSM 2151 / CCUG 4856 / JCM 11019 / LMG 10263 / NCTC 9343 / Onslow / VPI 2553 / EN-2): pdxB (Q5LIR8; by sequence model)
- Bacteroides fragilis (strain YCH46): pdxB (Q64ZV5; by sequence model)
- Bacteroides thetaiotaomicron (strain ATCC 29148 / DSM 2079 / JCM 5827 / CCUG 10774 / NCTC 10582 / VPI-5482 / E50): pdxB (Q8A2E4; by sequence model)
- Baumannia cicadellinicola subsp. Homalodisca coagulata: pdxB (Q1LTA7; by sequence model)
- Blochmanniella floridana: pdxB (Q7VRU9; by sequence model)
- Blochmanniella pennsylvanica (strain BPEN): pdxB (Q492H2; by sequence model)
- Cellvibrio japonicus (strain Ueda107) (Pseudomonas fluorescens subsp. cellulosa): pdxB (B3PK14; by sequence model)
- Chromohalobacter israelensis (strain ATCC BAA-138 / DSM 3043 / CIP 106854 / NCIMB 13768 / 1H11) (Chromohalobacter salexigens): pdxB (Q1QXV7; by sequence model)
- Citrobacter koseri (strain ATCC BAA-895 / CDC 4225-83 / SGSC4696): pdxB (A8ADQ9; by sequence model)
- Colwellia psychrerythraea (strain 34H / ATCC BAA-681) (Vibrio psychroerythus): pdxB (Q47XK1; by sequence model)
- Coxiella burnetii (strain Dugway 5J108-111): pdxB (A9KEY5; by sequence model)
- Coxiella burnetii (strain RSA 331 / Henzerling II): pdxB (A9NAQ7; by sequence model)
- Coxiella burnetii (strain RSA 493 / Nine Mile phase I): pdxB (Q83AR8; by sequence model)
- Cronobacter sakazakii (strain ATCC BAA-894) (Enterobacter sakazakii): pdxB (A7MH63; by sequence model)
- Ectopseudomonas mendocina (strain ymp) (Pseudomonas mendocina): pdxB (A4XTK4; by sequence model)
- Edwardsiella ictaluri (strain 93-146): pdxB (C5B8N0; by sequence model)
- Enterobacter sp. (strain 638): pdxB (A4WCV4; by sequence model)
- Escherichia coli (strain 55989 / EAEC): pdxB (B7LBH4; by sequence model)
- Escherichia coli (strain ATCC 8739 / DSM 1576 / NBRC 3972 / NCIMB 8545 / WDCM 00012 / Crooks): pdxB (B1IXM2; by sequence model)
- Escherichia coli (strain K12 / DH10B): pdxB (B1X931; by sequence model)
- Escherichia coli (strain K12 / MC4100 / BW2952): pdxB (C4ZVL3; by sequence model)
- Escherichia coli (strain K12): pdxB (P05459; by sequence model)
- Escherichia coli (strain SE11): pdxB (B6I4U8; by sequence model)
- Escherichia coli (strain SMS-3-5 / SECEC): pdxB (B1LLS6; by sequence model)
- Escherichia coli (strain UTI89 / UPEC): pdxB (Q1R992; by sequence model)
- Escherichia coli O127:H6 (strain E2348/69 / EPEC): pdxB (B7UFX8; by sequence model)
- Escherichia coli O139:H28 (strain E24377A / ETEC): pdxB (A7ZPD6; by sequence model)
- Escherichia coli O157:H7: pdxB (Q8XCR0; by sequence model)
- Escherichia coli O157:H7 (strain EC4115 / EHEC): pdxB (B5YXW1; by sequence model)
- Escherichia coli O17:K52:H18 (strain UMN026 / ExPEC): pdxB (B7N5T2; by sequence model)
- Escherichia coli O1:K1 / APEC: pdxB (A1ADG9; by sequence model)
- Escherichia coli O45:K1 (strain S88 / ExPEC): pdxB (B7MG84; by sequence model)
- Escherichia coli O6:H1 (strain CFT073 / ATCC 700928 / UPEC): pdxB (Q8FFH2; by sequence model)
- Escherichia coli O6:K15:H31 (strain 536 / UPEC): pdxB (Q0TFC6; by sequence model)
- Escherichia coli O7:K1 (strain IAI39 / ExPEC): pdxB (B7NP01; by sequence model)
- Escherichia coli O8 (strain IAI1): pdxB (B7M6K1; by sequence model)
- Escherichia coli O81 (strain ED1a): pdxB (B7MXZ7; by sequence model)
- Escherichia coli O9:H4 (strain HS): pdxB (A8A2I9; by sequence model)
- Escherichia fergusonii (strain ATCC 35469 / DSM 13698 / CCUG 18766 / IAM 14443 / JCM 21226 / LMG 7866 / NBRC 102419 / NCTC 12128 / CDC 0568-73): pdxB (B7LLF0; by sequence model)
- Hahella chejuensis (strain KCTC 2396): pdxB (Q2SJQ9; by sequence model)
- Hydrogenovibrio crunogenus (strain DSM 25203 / XCL-2) (Thiomicrospira crunogena): pdxB (Q31IH6; by sequence model)
- Idiomarina loihiensis (strain ATCC BAA-735 / DSM 15497 / L2-TR): pdxB (Q5QUE2; by sequence model)
- Klebsiella variicola (strain 342) (Klebsiella pneumoniae): pdxB (B5XNR7; by sequence model)
- Legionella pneumophila (strain Lens): pdxB (Q5WXZ0; by sequence model)
- Legionella pneumophila (strain Paris): pdxB (Q5X6I6; by sequence model)
- Legionella pneumophila subsp. pneumophila (strain Philadelphia 1 / ATCC 33152 / DSM 7513): pdxB (Q5ZX15; by sequence model)
- Marinobacter nauticus (strain ATCC 700491 / DSM 11845 / VT8) (Marinobacter aquaeolei): pdxB (A1U1I8; by sequence model)
- Marinomonas sp. (strain MWYL1): pdxB (A6VXM3; by sequence model)
- Pectobacterium atrosepticum (strain SCRI 1043 / ATCC BAA-672) (Erwinia carotovora subsp. atroseptica): pdxB (Q6D2N5; by sequence model)
- Pectobacterium carotovorum subsp. carotovorum (strain PC1): pdxB (C6DA76; by sequence model)
- Photobacterium profundum (strain SS9): pdxB (Q6LNU2; by sequence model)
- Photorhabdus laumondii subsp. laumondii (strain DSM 15139 / CIP 105565 / TT01) (Photorhabdus luminescens subsp. laumondii): pdxB (Q7N2B2; by sequence model)
- Porphyromonas gingivalis (strain ATCC BAA-308 / W83): pdxB (Q7MV70; by sequence model)
- Proteus mirabilis (strain HI4320): pdxB (B4EZF9; by sequence model)
- Pseudoalteromonas atlantica (strain T6c / ATCC BAA-1087): pdxB (Q15QG8; by sequence model)
- Pseudoalteromonas translucida (strain TAC 125): pdxB (Q3IF36; by sequence model)
- Pseudomonas aeruginosa (strain ATCC 15692 / DSM 22644 / CIP 104116 / JCM 14847 / LMG 12228 / 1C / PRS 101 / PAO1): pdxB (Q9I3W9; by sequence model)
- Pseudomonas aeruginosa (strain LESB58): pdxB (B7UVK4; by sequence model)
- Pseudomonas aeruginosa (strain UCBPP-PA14): pdxB (Q02JM2; by sequence model)
- Pseudomonas entomophila (strain DSM 28517 / CCUG 61470 / CECT 7985 / L48): pdxB (Q1I7B3; by sequence model)
- Pseudomonas fluorescens (strain ATCC BAA-477 / NRRL B-23932 / Pf-5): pdxB (Q4KFD1; by sequence model)
- Pseudomonas fluorescens (strain Pf0-1): pdxB (Q3K9D1; by sequence model)
- Pseudomonas fluorescens (strain SBW25): pdxB (C3K5G7; by sequence model)
- Pseudomonas paraeruginosa (strain DSM 24068 / PA7) (Pseudomonas aeruginosa (strain PA7)): pdxB (A6V8H9; by sequence model)
- Pseudomonas putida (strain ATCC 47054 / DSM 6125 / CFBP 8728 / NCIMB 11950 / KT2440): pdxB (Q88L20; by sequence model)
- Pseudomonas putida (strain ATCC 700007 / DSM 6899 / JCM 31910 / BCRC 17059 / LMG 24140 / F1): pdxB (A5W6I8; by sequence model)
- Pseudomonas putida (strain GB-1): pdxB (B0KGD9; by sequence model)
- Pseudomonas putida (strain W619): pdxB (B1J5D7; by sequence model)
- Pseudomonas savastanoi pv. phaseolicola (strain 1448A / Race 6) (Pseudomonas syringae pv. phaseolicola (strain 1448A / Race 6)): pdxB (Q48KQ3; by sequence model)
- Pseudomonas syringae pv. syringae (strain B728a): pdxB (Q4ZVE7; by sequence model)
- Pseudomonas syringae pv. tomato (strain ATCC BAA-871 / DC3000): pdxB (Q884R9; by sequence model)
- Psychrobacter arcticus (strain DSM 17307 / VKM B-2377 / 273-4): pdxB (Q4FV16; by sequence model)
- Psychrobacter cryohalolentis (strain ATCC BAA-1226 / DSM 17306 / VKM B-2378 / K5): pdxB (Q1QE21; by sequence model)
- Psychrobacter sp. (strain PRwf-1): pdxB (A5WHK7; by sequence model)
- Psychromonas ingrahamii (strain DSM 17664 / CCUG 51855 / 37): pdxB (A1SW94; by sequence model)
- Ruthia magnifica subsp. Calyptogena magnifica: pdxB (A1AWW7; by sequence model)
- Saccharophagus degradans (strain 2-40 / ATCC 43961 / DSM 17024): pdxB (Q21LK8; by sequence model)
- Salinibacter ruber (strain DSM 13855 / M31): pdxB (Q2S0U3; by sequence model)
- Salmonella agona (strain SL483): pdxB (B5EZQ4; by sequence model)
- Salmonella arizonae (strain ATCC BAA-731 / CDC346-86 / RSK2980): pdxB (A9MJ55; by sequence model)
- Salmonella choleraesuis (strain SC-B67): pdxB (Q57LY4; by sequence model)
- Salmonella dublin (strain CT_02021853): pdxB (B5FPL4; by sequence model)
- Salmonella enteritidis PT4 (strain P125109): pdxB (B5R3Q1; by sequence model)
- Salmonella gallinarum (strain 287/91 / NCTC 13346): pdxB (B5RCJ5; by sequence model)
- Salmonella heidelberg (strain SL476): pdxB (B4TBN9; by sequence model)
- Salmonella newport (strain SL254): pdxB (B4SZP2; by sequence model)
- Salmonella paratyphi A (strain AKU_12601): pdxB (B5BCH6; by sequence model)
- Salmonella paratyphi A (strain ATCC 9150 / SARB42): pdxB (Q5PCV8; by sequence model)
- Salmonella paratyphi B (strain ATCC BAA-1250 / SPB7): pdxB (A9N474; by sequence model)
- Salmonella paratyphi C (strain RKS4594): pdxB (C0PZZ3; by sequence model)
- Salmonella schwarzengrund (strain CVM19633): pdxB (B4TQA6; by sequence model)
- Salmonella typhi: pdxB (P60801; by sequence model)
- Salmonella typhimurium (strain LT2 / SGSC1412 / ATCC 700720): pdxB (P60802; by sequence model)
- Serratia proteamaculans (strain 568): pdxB (A8GH44; by sequence model)
- Shewanella amazonensis (strain ATCC BAA-1098 / SB2B): pdxB (A1S7K2; by sequence model)
- Shewanella baltica (strain OS155 / ATCC BAA-1091): pdxB (A3D669; by sequence model)
- Shewanella baltica (strain OS185): pdxB (A6WQ07; by sequence model)
- Shewanella baltica (strain OS195): pdxB (A9KTV0; by sequence model)
- Shewanella baltica (strain OS223): pdxB (B8EEB4; by sequence model)
- Shewanella denitrificans (strain OS217 / ATCC BAA-1090 / DSM 15013): pdxB (Q12P58; by sequence model)
- Shewanella frigidimarina (strain NCIMB 400): pdxB (Q084S1; by sequence model)
- Shewanella halifaxensis (strain HAW-EB4): pdxB (B0TKZ7; by sequence model)
- Shewanella loihica (strain ATCC BAA-1088 / PV-4): pdxB (A3QFC7; by sequence model)
- Shewanella oneidensis (strain ATCC 700550 / JCM 31522 / CIP 106686 / LMG 19005 / NCIMB 14063 / MR-1): pdxB (Q8ECR2; by sequence model)
- Shewanella putrefaciens (strain CN-32 / ATCC BAA-453): pdxB (A4Y882; by sequence model)
- Shewanella sediminis (strain HAW-EB3): pdxB (A8FTT7; by sequence model)
- Shewanella sp. (strain ANA-3): pdxB (A0KV91; by sequence model)
- Shewanella sp. (strain DB6705): pdxB (Q56731)
- Shewanella sp. (strain MR-4): pdxB (Q0HKB6; by sequence model)
- Shewanella sp. (strain MR-7): pdxB (Q0HWL8; by sequence model)
- Shewanella sp. (strain W3-18-1): pdxB (A1RIA7; by sequence model)
- Shewanella violacea (strain JCM 10179 / CIP 106290 / LMG 19151 / DSS12): pdxB (Q56733; by sequence model)
- Shewanella woodyi (strain ATCC 51908 / MS32): pdxB (B1KKP1; by sequence model)
- Shigella boydii serotype 18 (strain CDC 3083-94 / BS512): pdxB (B2TWA2; by sequence model)
- Shigella boydii serotype 4 (strain Sb227): pdxB (Q31YD8; by sequence model)
- Shigella dysenteriae serotype 1 (strain Sd197): pdxB (Q32DL6; by sequence model)
- Shigella flexneri: pdxB (Q83QR1; by sequence model)
- Shigella flexneri serotype 5b (strain 8401): pdxB (Q0T2G5; by sequence model)
- Shigella sonnei (strain Ss046): pdxB (Q3YZP1; by sequence model)
- Sodalis glossinidius (strain morsitans): pdxB (Q2NSH9; by sequence model)
- Stutzerimonas stutzeri (strain A1501) (Pseudomonas stutzeri): pdxB (A4VKJ1; by sequence model)
- Teredinibacter turnerae (strain ATCC 39867 / T7901): pdxB (C5BR49; by sequence model)
- Tolumonas auensis (strain DSM 9187 / NBRC 110442 / TA 4): pdxB (C4LF16; by sequence model)
- Vesicomyosocius okutanii subsp. Calyptogena okutanii (strain HA): pdxB (A5CWD1; by sequence model)
- Vibrio atlanticus (strain LGP32) (Vibrio splendidus (strain Mel32)): pdxB (B7VL81; by sequence model)
- Vibrio cholerae serotype O1 (strain ATCC 39315 / El Tor Inaba N16961): pdxB (Q9KQ92; by sequence model)
- Vibrio parahaemolyticus serotype O3:K6 (strain RIMD 2210633): pdxB (Q87MN8; by sequence model)
- Vibrio vulnificus (strain CMCP6): pdxB (Q8DB36; by sequence model)
- Vibrio vulnificus (strain YJ016): pdxB (Q7MIT6; by sequence model)
- Wigglesworthia glossinidia brevipalpis: pdxB (Q8D2P6; by sequence model)
- Yersinia enterocolitica serotype O:8 / biotype 1B (strain NCTC 13174 / 8081): pdxB (A1JL55; by sequence model)
- Yersinia pestis: pdxB (Q8D0U3; by sequence model)
- Yersinia pestis (strain Pestoides F): pdxB (A4TM66; by sequence model)
- Yersinia pestis bv. Antiqua (strain Angola): pdxB (A9R7V0; by sequence model)
- Yersinia pestis bv. Antiqua (strain Antiqua): pdxB (Q1C676; by sequence model)
- Yersinia pestis bv. Antiqua (strain Nepal516): pdxB (Q1CHL8; by sequence model)
- Yersinia pseudotuberculosis serotype I (strain IP32953): pdxB (Q668W7; by sequence model)
- Yersinia pseudotuberculosis serotype IB (strain PB1/+): pdxB (B2K8H7; by sequence model)
- Yersinia pseudotuberculosis serotype O:1b (strain IP 31758): pdxB (A7FGL9; by sequence model)
- Yersinia pseudotuberculosis serotype O:3 (strain YPIII): pdxB (B1JGI0; by sequence model)

Literature: PMID:2692566, PMID:11844765, PMID:2121717, PMID:8550422, PMID:2681152

Enzyme classification: EC 1.1.1.290, 4-phosphoerythronate dehydrogenase
Gene Ontology function: GO:0033711 4-phosphoerythronate dehydrogenase activity
Cross-references: EcoCyc ERYTHRON4PDEHYDROG-RXN; MetaCyc ERYTHRON4PDEHYDROG-RXN; KEGG R04210
Rhea entry RHEA:18829.
